Regulatory mechanism of efferocytosis on microglial neuroinflammation
Microglia efferocytosis: an emerging mechanism for the resolution of neuroinflammation in Alzheimer’s disease. Yongping Chen, et al. J Neuroinflammation. 2025;22(NA). PMC11955113, F3

Regulatory mechanism of efferocytosis on microglial neuroinflammation. Abnormal activation of nuclear factor kappa B (NF-κB) drives the transcriptional expression of inflammatory factors upon nuclear translocation, leading to the release of pro-inflammatory cytokines such as tumor necrosis factor-alpha (TNF-α) and interleukin-1 beta (IL-1β). This dysregulation impairs the efferocytosis function of microglia, thereby exacerbating neuroinflammatory responses. Once mitochondrial DNA (mtDNA) is released into the cytoplasm of microglia, it can activate the STING signaling pathway, driving the translocation of NF-κB and subsequently inducing the excessive production of pro-inflammatory mediators. Exogenous stimuli can promote the sustained activation of the NF-κB pathway by activating TRAF6, further amplifying the neuroinflammatory cascade. However, the G protein-coupled estrogen receptor (GPER) can increase the phosphorylation of extracellular signal-regulated kinase (ERK), thereby blocking the nuclear translocation of NF-κB. Activation of the PI3K/Akt pathway reduces NF-κB activity, inhibiting neuroinflammation. Furthermore, ERK can activate signal transducer and activator of transcription 6 (STAT6), leading to its phosphorylation and nuclear translocation, which increases the expression of PPARγ. This, in turn, further promotes the expression and release of anti-inflammatory mediators such as arginase-1 (Arg-1) and interleukin-10 (IL-10), thereby enhancing microglial efferocytosis and facilitating neuroprotection
